Organism: Rhodopseudomonas palustris (strain HaA2)

Sub-pathway: ADP-L-glycero-beta-D-manno-heptose from D-glycero-beta-D-manno-heptose 7-phosphate
Step 1 of 4: Bifunctional protein HldE, gene hldE (RPB_1603), UniProt Q2IZP7, EC 2.7.1.167, 2.7.7.70
  D-glycero-beta-D-manno-heptose 7-phosphate + ATP = D-glycero-beta-D-manno-heptose 1,7-bisphosphate + ADP + H(+) [RHEA:27473]
  D-glycero-beta-D-manno-heptose 1-phosphate + ATP + H(+) = ADP-D-glycero-beta-D-manno-heptose + diphosphate [RHEA:27465]
  Function: Catalyzes the phosphorylation of D-glycero-D-manno-heptose 7-phosphate at the C-1 position to selectively form D-glycero-beta-D-manno-heptose-1,7-bisphosphate.
  Function: Catalyzes the ADP transfer from ATP to D-glycero-beta-D-manno-heptose 1-phosphate, yielding ADP-D-glycero-beta-D-manno-heptose.
  Evidence for the pathway: by sequence model
Step 3 of 4: Bifunctional protein HldE, gene hldE (RPB_1603), UniProt Q2IZP7, EC 2.7.1.167, 2.7.7.70
  D-glycero-beta-D-manno-heptose 7-phosphate + ATP = D-glycero-beta-D-manno-heptose 1,7-bisphosphate + ADP + H(+) [RHEA:27473]
  D-glycero-beta-D-manno-heptose 1-phosphate + ATP + H(+) = ADP-D-glycero-beta-D-manno-heptose + diphosphate [RHEA:27465]
  Function: Catalyzes the phosphorylation of D-glycero-D-manno-heptose 7-phosphate at the C-1 position to selectively form D-glycero-beta-D-manno-heptose-1,7-bisphosphate.
  Function: Catalyzes the ADP transfer from ATP to D-glycero-beta-D-manno-heptose 1-phosphate, yielding ADP-D-glycero-beta-D-manno-heptose.
  Evidence for the pathway: by sequence model

Pathway: ADP-L-glycero-beta-D-manno-heptose biosynthesis (nucleotide-sugar biosynthesis) in Rhodopseudomonas palustris (strain HaA2).
